Reaction: D-glycerate:NAD+ oxidoreductase (carboxylating)
KEGG reaction R01749

Equation
D-Glycerate + NAD+ + CO2 <=> 2-Hydroxy-3-oxosuccinate + NADH + H+

Compounds
* NAD+ (C00003, C21H28N7O14P2)
* NADH (C00004, C21H29N7O14P2)
* CO2 (C00011, CO2)
* H+ (C00080, H)
* D-Glycerate (C00258, C3H6O4)
* 2-Hydroxy-3-oxosuccinate (C03459, C4H4O6)

Substrate-product pairs
* NAD+ / NADH (RC00001)
* D-Glycerate / 2-Hydroxy-3-oxosuccinate (RC00129)

Pathways
* Glyoxylate and dicarboxylate metabolism (map00630)
* Metabolic pathways (map01100)

Enzymes
* oxaloglycolate reductase (decarboxylating) (EC 1.1.1.92)

Comment
* NADP+ (see R01750)

Cross-references
* RHEA: 13156
